acetyl-CoA(in) = acetyl-CoA(out)
Rhea reaction RHEA:75039

Left side:
- acetyl-CoA [acetyl-CoA(4−)] (inside): CHEBI:57288; formula C23H34N7O17P3S, charge -4; SMILES CC(=O)SCCNC(=O)CCNC(=O)[C@H](O)C(C)(C)COP(=O)([O-])OP(=O)([O-])OC[C@H]1O[C@@H](n2cnc3c(N)ncnc32)[C@H](O)[C@@H]1OP(=O)([O-])[O-]
Right side:
- acetyl-CoA [acetyl-CoA(4−)] (outside): CHEBI:57288; formula C23H34N7O17P3S, charge -4; SMILES CC(=O)SCCNC(=O)CCNC(=O)[C@H](O)C(C)(C)COP(=O)([O-])OP(=O)([O-])OC[C@H]1O[C@@H](n2cnc3c(N)ncnc32)[C@H](O)[C@@H]1OP(=O)([O-])[O-]
Reaction SMILES (left to right): CC(=O)SCCNC(=O)CCNC(=O)[C@H](O)C(C)(C)COP(=O)([O-])OP(=O)([O-])OC[C@H]1O[C@@H](N2C=NC3=C2N=CN=C3N)[C@H](O)[C@@H]1OP(=O)([O-])[O-]>>CC(=O)SCCNC(=O)CCNC(=O)[C@H](O)C(C)(C)COP(=O)([O-])OP(=O)([O-])OC[C@H]1O[C@@H](N2C=NC3=C2N=CN=C3N)[C@H](O)[C@@H]1OP(=O)([O-])[O-]
Status: approved, transport across a membrane, chemically balanced.
Cross-references: Reactome R-HSA-727759.2

Enzymes curated in Swiss-Prot (6 proteins, 3 organisms):
- Homo sapiens (Human): SLC33A1, Acetyl-coenzyme A transporter 1 (O00400; physiological direction left-to-right; experimental; PMID:20826464, PMID:24828632); SLC25A47, Solute carrier family 25 member 47 (Q6Q0C1; by similarity)
- Mus musculus (Mouse): Slc25a47, Solute carrier family 25 member 47 (Q6IS41; experimental; PMID:36804859); Slc33a1, Acetyl-coenzyme A transporter 1 (Q99J27; physiological direction left-to-right; experimental; PMID:20826464)
- Rattus norvegicus (Rat): Slc33a1, Acetyl-coenzyme A transporter 1 (Q6AYY8; physiological direction left-to-right; by similarity); Slc25a47, Solute carrier family 25 member 47 (Q6J329; by similarity)

Literature: PMID:24828632, PMID:20826464
